A KEGG ortholog group

This ortholog is dodecin.
KEGG ortholog K09165

Genes in model organisms:
* Mycobacterium tuberculosis H37Rv: Rv1498A
* Pseudomonas aeruginosa PAO1: PA0038
